A compound

Properties:
- Formula: C19H33NO2
- Exact mass: 307.2511
- Mol weight: 307.4708

Classification:
- Natural toxins > Venoms > Frog venoms > Alkaloids

This compound is Pumiliotoxin A.
KEGG compound C20033

Cross-references:
- CAS: 67054-00-6
- PubChem: 135626499
